# Riboflavin metabolism
KEGG reference pathway map00740
Class: Metabolism > Metabolism of cofactors and vitamins

Riboflavin biosynthesis, plants and bacteria, GTP => riboflavin/FMN/FAD (module M00125):
1. GTP => 2,5-Diamino-6-(5-phospho-D-ribosylamino)pyrimidin-4(3H)-one. Reaction R00425: GTP + 4 H2O <=> Formate + 2,5-Diamino-6-(5-phospho-D-ribosylamino)pyrimidin-4(3H)-one + 2 Orthophosphate [EC 3.5.4.25]. Catalysed by GTP cyclohydrolase II (ribA, RIB1, K01497); 3,4-dihydroxy 2-butanone 4-phosphate synthase / GTP cyclohydrolase II (ribBA, K14652). Genes: budding yeast RIB1; Arabidopsis RIBA2, RIBA3, GCH; E. coli ribA.
2. 2,5-Diamino-6-(5-phospho-D-ribosylamino)pyrimidin-4(3H)-one => 5-Amino-6-(5'-phosphoribosylamino)uracil. Reaction R03459: 2,5-Diamino-6-(5-phospho-D-ribosylamino)pyrimidin-4(3H)-one + H2O <=> 5-Amino-6-(5'-phosphoribosylamino)uracil + Ammonia [EC 3.5.4.26]. Catalysed by diaminohydroxyphosphoribosylaminopyrimidine deaminase (ribD1, K01498); diaminohydroxyphosphoribosylaminopyrimidine deaminase / 5-amino-6-(5-phosphoribosylamino)uracil reductase (ribD, K11752). Genes: Arabidopsis PHS1, PyrD; E. coli ribD.
3. 5-Amino-6-(5'-phosphoribosylamino)uracil => 5-Amino-6-(5'-phospho-D-ribitylamino)uracil. Reaction R03458: 5-Amino-6-(5'-phospho-D-ribitylamino)uracil + NADP+ <=> 5-Amino-6-(5'-phosphoribosylamino)uracil + NADPH + H+ [EC 1.1.1.193]. Catalysed by 5-amino-6-(5-phosphoribosylamino)uracil reductase (ribD2, K00082); diaminohydroxyphosphoribosylaminopyrimidine deaminase / 5-amino-6-(5-phosphoribosylamino)uracil reductase (ribD, K11752). Genes: Arabidopsis PHS1, PyrD; E. coli ribD.
4. 5-Amino-6-(5'-phospho-D-ribitylamino)uracil => 5-Amino-6-(1-D-ribitylamino)uracil. Reaction R07280: 5-Amino-6-(5'-phospho-D-ribitylamino)uracil + H2O <=> 5-Amino-6-(1-D-ribitylamino)uracil + Orthophosphate [EC 3.1.3.104]. Catalysed by FMN hydrolase / 5-amino-6-(5-phospho-D-ribitylamino)uracil phosphatase (FHY1, K20860); FMN hydrolase / 5-amino-6-(5-phospho-D-ribitylamino)uracil phosphatase (ybjI, K20861); FMN hydrolase / 5-amino-6-(5-phospho-D-ribitylamino)uracil phosphatase (yigB, K20862); 5-amino-6-(5-phospho-D-ribitylamino)uracil phosphatase (K21063); 5-amino-6-(5-phospho-D-ribitylamino)uracil phosphatase (ycsE, yitU, K21064); 5-amino-6-(5-phospho-D-ribitylamino)uracil phosphatase (PYRP2, K22912). Genes: Arabidopsis FHY1, AT4G11570; E. coli ybjI, yigB.
5. New starting compound: D-Ribulose 5-phosphate => L-3,4-Dihydroxybutan-2-one 4-phosphate. Reaction R07281: D-Ribulose 5-phosphate <=> L-3,4-Dihydroxybutan-2-one 4-phosphate + Formate [EC 4.1.99.12]. Catalysed by 3,4-dihydroxy 2-butanone 4-phosphate synthase (ribB, RIB3, K02858); 3,4-dihydroxy 2-butanone 4-phosphate synthase / GTP cyclohydrolase II (ribBA, K14652). Genes: budding yeast RIB3; Arabidopsis RIBA2, RIBA3, GCH; E. coli ribB.
6. 5-Amino-6-(1-D-ribitylamino)uracil + L-3,4-Dihydroxybutan-2-one 4-phosphate => 6,7-Dimethyl-8-(D-ribityl)lumazine. Reaction R04457: 5-Amino-6-(1-D-ribitylamino)uracil + L-3,4-Dihydroxybutan-2-one 4-phosphate <=> 6,7-Dimethyl-8-(D-ribityl)lumazine + 2 H2O + Orthophosphate [EC 2.5.1.78]. Catalysed by 6,7-dimethyl-8-ribityllumazine synthase (ribH, RIB4, K00794). Genes: budding yeast RIB4; Arabidopsis COS1; E. coli ribE.
7. 6,7-Dimethyl-8-(D-ribityl)lumazine => Riboflavin. Reaction R00066: 2 6,7-Dimethyl-8-(D-ribityl)lumazine <=> Riboflavin + 5-Amino-6-(1-D-ribitylamino)uracil [EC 2.5.1.9]. Catalysed by riboflavin synthase (ribE, RIB5, K00793). Genes: budding yeast RIB5; Arabidopsis AT2G20690; E. coli ribC.
8. Riboflavin => FMN. Reaction R00549: ATP + Riboflavin <=> ADP + FMN [EC 2.7.1.26]. Catalysed by riboflavin kinase (RFK, FMN1, K00861); riboflavin kinase / FMN adenylyltransferase (ribF, K11753); riboflavin kinase / FMN hydrolase (FHY, K20884). Genes: human RFK; budding yeast FMN1; Arabidopsis FMN/FHY; E. coli ribF.
9. FMN => FAD. Reaction R00161: ATP + FMN <=> Diphosphate + FAD [EC 2.7.7.2]. Catalysed by FAD synthetase (FLAD1, K00953); riboflavin kinase / FMN adenylyltransferase (ribF, K11753); FAD synthetase (ribL, K14656); FAD synthetase (RIBF, K22949). Genes: human FLAD1; budding yeast FAD1; Arabidopsis AT5G08340, AT5G23330; E. coli ribF.

Riboflavin biosynthesis, fungi, GTP => riboflavin/FMN/FAD (module M00911):
1. GTP => 2,5-Diamino-6-(5-phospho-D-ribosylamino)pyrimidin-4(3H)-one. Reaction R00425 (ribA, ribBA), as in step 1 of module M00125.
2. 2,5-Diamino-6-(5-phospho-D-ribosylamino)pyrimidin-4(3H)-one => 2,5-Diamino-6-(5-phospho-D-ribitylamino)pyrimidin-4(3H)-one. Reaction R09375: 2,5-Diamino-6-(5-phospho-D-ribosylamino)pyrimidin-4(3H)-one + NADH + H+ <=> 2,5-Diamino-6-(5-phospho-D-ribitylamino)pyrimidin-4(3H)-one + NAD+ [EC 1.1.1.302]. Catalysed by 2,5-diamino-6-(ribosylamino)-4(3H)-pyrimidinone 5'-phosphate reductase (RIB7, arfC, K14654). Genes: budding yeast RIB7. Alternatively: Reaction R09376: 2,5-Diamino-6-(5-phospho-D-ribosylamino)pyrimidin-4(3H)-one + NADPH + H+ <=> 2,5-Diamino-6-(5-phospho-D-ribitylamino)pyrimidin-4(3H)-one + NADP+ [EC 1.1.1.302]. Catalysed by 2,5-diamino-6-(ribosylamino)-4(3H)-pyrimidinone 5'-phosphate reductase (RIB7, arfC, K14654). Genes: budding yeast RIB7.
3. 2,5-Diamino-6-(5-phospho-D-ribitylamino)pyrimidin-4(3H)-one => 5-Amino-6-(5'-phospho-D-ribitylamino)uracil. Reaction R09377: 2,5-Diamino-6-(5-phospho-D-ribitylamino)pyrimidin-4(3H)-one + H2O <=> 5-Amino-6-(5'-phospho-D-ribitylamino)uracil + Ammonia. Catalysed by tRNA pseudouridine32 synthase / 2,5-diamino-6-(5-phospho-D-ribitylamino)-pyrimidin-4(3H)-one deaminase (RIB2, PUS8, K14655). Genes: budding yeast RIB2.
4. 5-Amino-6-(5'-phospho-D-ribitylamino)uracil => 5-Amino-6-(1-D-ribitylamino)uracil. Reaction R07280 (FHY1, ybjI, yigB, 5-amino-6-(5-phospho-D-ribitylamino)uracil phosphatase, ycsE, PYRP2), as in step 4 of module M00125.
5. New starting compound: D-Ribulose 5-phosphate => L-3,4-Dihydroxybutan-2-one 4-phosphate. Reaction R07281 (ribB, ribBA), as in step 5 of module M00125.
6. 5-Amino-6-(1-D-ribitylamino)uracil + L-3,4-Dihydroxybutan-2-one 4-phosphate => 6,7-Dimethyl-8-(D-ribityl)lumazine. Reaction R04457 (ribH), as in step 6 of module M00125.
7. 6,7-Dimethyl-8-(D-ribityl)lumazine => Riboflavin. Reaction R00066 (ribE), as in step 7 of module M00125.
8. Riboflavin => FMN. Reaction R00549 (RFK, ribF, FHY), as in step 8 of module M00125.
9. FMN => FAD. Reaction R00161 (FLAD1, ribF, ribL, RIBF), as in step 9 of module M00125.

Further reactions:
  GTP => 2-Amino-5-formylamino-6-(5-phospho-D-ribosylamino)pyrimidin-4(3H)-one. Reaction R07306: GTP + 3 H2O <=> 2-Amino-5-formylamino-6-(5-phospho-D-ribosylamino)pyrimidin-4(3H)-one + 2 Orthophosphate [EC 3.5.4.29]. Catalysed by GTP cyclohydrolase IIa (gch3, K08096).
  2-Amino-5-formylamino-6-(5-phospho-D-ribosylamino)pyrimidin-4(3H)-one => 2,5-Diamino-6-(5-phospho-D-ribosylamino)pyrimidin-4(3H)-one. Reaction R09374: 2-Amino-5-formylamino-6-(5-phospho-D-ribosylamino)pyrimidin-4(3H)-one + H2O <=> 2,5-Diamino-6-(5-phospho-D-ribosylamino)pyrimidin-4(3H)-one + Formate [EC 3.5.1.102]. Catalysed by 2-amino-5-formylamino-6-ribosylaminopyrimidin-4(3H)-one 5'-monophosphate deformylase (arfB, K14653).
  Reaction R04458: 6,7-Dimethyl-8-(D-ribityl)lumazine <=> 7-Hydroxy-6-methyl-8-ribityllumazine.
  Riboflavin => FMN. Reaction R00550: D-Glucose 1-phosphate + Riboflavin <=> D-Glucose + FMN [EC 2.7.1.42]. Enzyme: riboflavin phosphotransferase.
  FMN => Riboflavin. Reaction R00548: FMN + H2O <=> Riboflavin + Orthophosphate [EC 3.1.3.102, 3.1.3.2]. Catalysed by acid phosphatase (PHO, K01078); 4-phytase / acid phosphatase (appA, K01093); acid phosphatase (class B) (aphA, K03788); acid phosphatase (class A) (phoN, K09474); tartrate-resistant acid phosphatase type 5 (ACP5, K14379); low molecular weight phosphotyrosine protein phosphatase (ACP1, K14394); lysosomal acid phosphatase (ACP2, K14410); FMN hydrolase / 5-amino-6-(5-phospho-D-ribitylamino)uracil phosphatase (FHY1, K20860); FMN hydrolase / 5-amino-6-(5-phospho-D-ribitylamino)uracil phosphatase (ybjI, K20861); FMN hydrolase / 5-amino-6-(5-phospho-D-ribitylamino)uracil phosphatase (yigB, K20862); riboflavin kinase / FMN hydrolase (FHY, K20884); repressible acid phosphatase (PHO5_11_12, K23458). Genes: human ACP5, ACP1, ACP2, ACP3, ACP4; budding yeast PHO3, DIA3, LTP1, PHO11, PHO5, PHO12; Arabidopsis PAP3, AT1G25230, PAP7, PAP8, PAP17, FHY1, FMN/FHY; E. coli appA, aphA, ybjI, yigB.
  Riboflavin => Lumichrome + Ribitol. Reaction R01732: Riboflavin + H2O <=> Ribitol + Lumichrome [EC 3.5.99.1]. Enzyme: riboflavinase.
  Riboflavin => Reduced riboflavin. Reaction R05707: Reduced riboflavin + NADP+ <=> Riboflavin + NADPH + H+ [EC 1.5.1.30, 1.5.1.41]. Catalysed by NAD(P)H-flavin reductase (fre, ubiB, K05368); biliverdin reductase / flavin reductase (BLVRB, K05901). Genes: human BLVRB; E. coli fre.
  Riboflavin => FMN. Reaction R08574: CTP + Riboflavin <=> CDP + FMN [EC 2.7.1.161]. Catalysed by riboflavin kinase, archaea type (rfk, K07732).
  FMN => Reduced FMN. Reaction R05705: Reduced FMN + NAD+ <=> FMN + NADH + H+ [EC 1.5.1.36, 1.5.1.39, 1.5.1.41, 1.5.1.42, 1.5.1.-]. Catalysed by flavin reductase (NADH) (hpaC, K00484); NAD(P)H-flavin reductase (fre, ubiB, K05368); FMN reductase [NAD(P)H] (nfrA2, K19286); nitrilotriacetate monooxygenase reductase component (ntaB, nmoB, K20146); flavin reductase (NADH) subunit 1 (nfr1, K22393); flavin reductase (NADH) subunit 2 (nfr2, K22394); flavin-dependent trigonelline monooxygenase, reductase component (tgnA, K23462); 4-hydroxyphenylacetate 3-hydroxylase, reductase component (C1-hpah, K23470); sulfoquinovose monooxygenase component (smoA, K28637). Genes: E. coli fre.
  Reduced FMN => Dimethylbenzimidazole. Reaction R09083: Reduced FMN + Oxygen <=> Dimethylbenzimidazole + D-Erythrose 4-phosphate + H2O [EC 1.13.11.79]. Catalysed by 5,6-dimethylbenzimidazole synthase (bluB, K04719).
  Dimethylallyl phosphate + Reduced FMN => Prenylated FMNH2. Reaction R11225: Dimethylallyl phosphate + Reduced FMN <=> Prenylated FMNH2 + Orthophosphate [EC 2.5.1.129]. Catalysed by flavin prenyltransferase (ubiX, bsdB, K03186). Genes: budding yeast PAD1; E. coli ubiX.
  FMN => Reduced FMN. Reaction R05706: Reduced FMN + NADP+ <=> FMN + NADPH + H+ [EC 1.5.1.38, 1.5.1.39, 1.5.1.-]. Catalysed by FMN reductase (ssuE, msuE, K00299); FMN reductase (NADPH) (nfrA1, K19285); FMN reductase [NAD(P)H] (nfrA2, K19286). Genes: E. coli ssuE.
  Riboflavin => Reduced riboflavin. Reaction R09750: Reduced riboflavin + NAD+ <=> Riboflavin + NADH + H+ [EC 1.5.1.36, 1.5.1.41]. Catalysed by flavin reductase (NADH) (hpaC, K00484); NAD(P)H-flavin reductase (fre, ubiB, K05368); flavin reductase (NADH) subunit 1 (nfr1, K22393); flavin reductase (NADH) subunit 2 (nfr2, K22394); 4-hydroxyphenylacetate 3-hydroxylase, reductase component (C1-hpah, K23470). Genes: E. coli fre.
  FAD => FMN. Reaction R00160: FAD + H2O <=> AMP + FMN [EC 3.6.1.18, 3.6.1.9]. Catalysed by ectonucleotide pyrophosphatase/phosphodiesterase family member 1/3 (ENPP1_3, CD203, K01513); ADP-ribose/FAD diphosphatase (NUDT23, K18453). Genes: human ENPP1, ENPP3; Arabidopsis AT4G29680, NUDX23.
  FAD => FADH2. Reaction R09520: FAD + NADPH + H+ <=> FADH2 + NADP+ [EC 1.5.1.30, 1.5.1.45]. Catalysed by biliverdin reductase / flavin reductase (BLVRB, K05901); FAD reductase [NAD(P)H] (K16902). Genes: human BLVRB.
  FAD => FADH2. Reaction R09748: FADH2 + NAD+ <=> FAD + NADH + H+ [EC 1.5.1.36, 1.5.1.37, 1.5.1.45]. Catalysed by flavin reductase (NADH) (hpaC, K00484); flavin reductase (tftC, tcpX, K15245); FAD reductase [NAD(P)H] (K16902); flavin reductase (NADH) subunit 1 (nfr1, K22393); flavin reductase (NADH) subunit 2 (nfr2, K22394); flavin-dependent trigonelline monooxygenase, reductase component (tgnA, K23462); 4-hydroxyphenylacetate 3-hydroxylase, reductase component (C1-hpah, K23470); resorcinol 4-hydroxylase (FADH2) reductase component (graD, K29134).
  Dimethylallyl diphosphate => Dimethylallyl phosphate. Reaction R12896: Dimethylallyl diphosphate + H2O <=> Dimethylallyl phosphate + Orthophosphate [EC 3.6.1.76, 3.6.1.-]. Catalysed by ADP-ribose diphosphatase (nudF, K01515); phosphatase NudJ (nudJ, K12152); prenyl-diphosphate phosphatase (K25520). Genes: budding yeast YSA1; E. coli nudF, nudJ.
  Prenol => Dimethylallyl phosphate. Reaction R12897: Prenol + ATP <=> Dimethylallyl phosphate + ADP [EC 2.7.1.-]. Catalysed by hydroxyethylthiazole kinase (thiM, K00878). Genes: Arabidopsis AT3G24030; E. coli thiM.

Other orthologs on the map:
  4-nitrophenol 2-monooxygenase, reductase component (nphA2, K29136) [EC 1.5.1.36]
  FMN reductase (NADH) (fred, K29157) [EC 1.5.1.42]

Modules:
  Riboflavin biosynthesis, plants and bacteria, GTP => riboflavin/FMN/FAD (M00125)
  Riboflavin biosynthesis, fungi, GTP => riboflavin/FMN/FAD (M00911)

Related pathways:
  Pentose phosphate pathway (map00030)
  Pentose and glucuronate interconversions (map00040)
  Purine metabolism (map00230)
  Porphyrin metabolism (map00860)
  Terpenoid backbone biosynthesis (map00900)

Cross-references:
  GO: 0006771

References:
  Vitreschak AG et al. Regulation of riboflavin biosynthesis and transport genes in bacteria by transcriptional and translational attenuation. Nucleic Acids Res 30:3141-51 (2002) doi:10.1093/nar/30.14.3141
  Fischer M et al. Biosynthesis of riboflavin: 6,7-dimethyl-8-ribityllumazine synthase of Schizosaccharomyces pombe. Eur J Biochem 269:519-26 (2002) doi:10.1046/j.0014-2956.2001.02674.x
  Haase I et al. Temperature-dependent presteady state kinetics of lumazine synthase from the hyperthermophilic eubacterium Aquifex aeolicus. J Biol Chem 278:37909-15 (2003) doi:10.1074/jbc.M303090200
  Fischer M et al. Structures and reaction mechanisms of riboflavin synthases of eubacterial and archaeal origin. Biochem Soc Trans 33:780-4 (2005) doi:10.1042/BST0330780
  PubMed ids linked to this entry: 11856310, 12136096, 12867427, 16042598
